MNXR191560: triethylamine-N-oxide acetaldehyde-lyase

Reaction: N,N-diethylethanamine oxide (MNXM1112450) = diethylamine (MNXM17274) + acetaldehyde (MNXM75)
Mass and charge balanced.
Compounds:
- N,N-diethylethanamine oxide (MNXM1112450; seedM:cpd33094), C6H15NO, charge 0, SMILES CC[N+]([O-])(CC)CC
- diethylamine (MNXM17274; chebi:85259), C4H11N, charge 0, SMILES CCNCC
- acetaldehyde (MNXM75; chebi:15343), C2H4O, charge 0, SMILES CC=O

The same reaction in each source database:
- ModelSEED rxn43384 (triethylamine-N-oxide acetaldehyde-lyase): H+ + N,N-diethylethanamine oxide = Acetaldehyde + diethylamine
